L-dehydroascorbate + H2O = 2,3-dioxo-L-gulonate
Rhea reaction RHEA:70299

Left side:
- L-dehydroascorbate: CHEBI:58539; formula C6H5O6, charge -1; SMILES O=C1O[C-]([C@@H](O)CO)C(=O)C1=O
- H2O [water]: CHEBI:15377; formula H2O, charge 0; SMILES O
Right side:
- 2,3-dioxo-L-gulonate [2,3-diketogulonate]: CHEBI:57441; formula C6H7O7, charge -1; SMILES O=C([O-])C(=O)C(=O)[C@H](O)[C@@H](O)CO
Reaction SMILES (left to right): O=C1O[C-]([C@@H](O)CO)C(=O)C1=O.[H]O[H]>>O=C([O-])C(=O)C(=O)[C@H](O)[C@@H](O)CO
Status: approved, chemically balanced.
Cross-references: Reactome R-HSA-9640307.2; EcoCyc RXN-21400; MetaCyc RXN-21400; KEGG R04785
Comment: This reaction can occur spontaneously (PMID:9657882)

Enzymes curated in Swiss-Prot (1 proteins, 1 organisms):
- Cupriavidus necator (strain ATCC 17699 / DSM 428 / KCTC 22496 / NCIMB 10442 / H16 / Stanier 337) (Ralstonia eutropha): dhaL, L-dehydroascorbate lactonase (Q0K7D4; physiological direction left-to-right; experimental; PMID:31917558)

Literature: PMID:31917558, PMID:9657882
